AGTR1-UTS2R complex
Homo sapiens, CORUM

Urotensin II receptor (hUT) and angiotensin II type 1 receptor (hAT1R) heterodimers triggered distinct signaling outcomes compared to their respective parent receptors alone. Cotransfection of hUT and hAT1R has no impact on human urotensin II-induced G(q) activation but significantly reduced the potency and efficacy of angiotensin II to mediate G(q) activation. Urotensin II-related peptide (URP), the second hUT endogenous ligand, produced a distinct signaling signature compared to hUII at hUT-hAT1R (PMID: 38262555).

Functions: G protein-coupled receptor signaling pathway; regulation of blood pressure; angiotensin-activated signaling pathway
Cell line: HEK293 cells
Purification: bioluminescence resonance energy transfer; coimmunoprecipitation
Reference: PMID 38262555

Subunits (2):
- AGTR1 (angiotensin II receptor type 1): Type-1 angiotensin II receptor
- UTS2R (urotensin 2 receptor): Urotensin-2 receptor
